# Metals to NFKB signaling pathway
KEGG network element N01410, Homo sapiens
Type: Env factor

## Definition
Metals -> ROS -> IKK -> NFKBIA -> NFKB

## Steps
Step 1: Metals (Arsenic, Cadmium, Cobalt, Chromium, Lead, Iron, Nickel) leads to ROS (Reactive oxygen species).
Step 2: ROS activates IKK (CHUK+IKBKB+IKBKG).
Step 3: IKK acts upstream of NFKBIA.
Step 4: NFKBIA acts upstream of NFKB (NFKB1+RELA).

## Perturbants
- C06269 (Metals)  Arsenic
- C01413 (Metals)  Cadmium
- C19171 (Metals)  Cobalt
- C06268 (Metals)  Chromium
- C06696 (Metals)  Lead
- C00023 (Metals)  Iron
- C00291 (Metals)  Nickel

## Metabolites
- Reactive oxygen species (C22381)

## Genes
- CHUK; component of inhibitor of nuclear factor kappa B kinase complex (GeneID 1147)
- IKBKB; inhibitor of nuclear factor kappa B kinase subunit beta (GeneID 3551)
- IKBKG; inhibitor of nuclear factor kappa B kinase regulatory subunit gamma (GeneID 8517)
- NFKBIA; NFKB inhibitor alpha (GeneID 4792)
- NFKB1; nuclear factor kappa B subunit 1 (GeneID 4790)
- RELA; RELA proto-oncogene, NF-kB subunit (GeneID 5970)

## Network maps
- TNF signaling (cancer) (nt06223)

## Pathways
- Chemical carcinogenesis - reactive oxygen species (hsa05208)

## Diseases
- Renal cell carcinoma (H00021)
- Prostate cancer (H00024)
- Non-small cell lung cancer (H00014)
- Small cell lung cancer (H00013)
- Hepatocellular carcinoma (H00048)
- Nasopharyngeal cancer (H00054)

## References
- Moldogazieva NT et al. Reactive Oxygen and Nitrogen Species-Induced Protein Modifications: Implication in Carcinogenesis and Anticancer Therapy. Cancer Res 78:6040-6047 (2018) doi:10.1158/0008-5472.CAN-18-0980
- Kirtonia A et al. The multifaceted role of reactive oxygen species in tumorigenesis. Cell Mol Life Sci 77:4459-4483 (2020) doi:10.1007/s00018-020-03536-5
